Activation, AhR leads to Inhibition, Mitochondrial fatty acid beta-oxidation
Key event relationship 473, AOP-Wiki
Upstream event: Activation, AhR
Downstream event: Inhibition, Mitochondrial fatty acid beta-oxidation

Part of:
- AhR activation leading to hepatic steatosis (AOP 57)